Organism: Bacillus subtilis 168
Source: BsubCyc 2.6

Steps:
1. desK (BSU19190) product [cell envelope (sensu Gram-positive Bacteria)] + desR (BSU19200) product [cytosol] => desK (BSU19190) product [cell envelope (sensu Gram-positive Bacteria)] + desR (BSU19200) product [cytosol]
   no enzyme is linked to this step in the database
2. ATP [cytosol] + desK (BSU19190) product [cell envelope (sensu Gram-positive Bacteria)] => ADP [cytosol] + desK (BSU19190) product [cell envelope (sensu Gram-positive Bacteria)]
   no enzyme is linked to this step in the database

Genes (2): desR, desK

This is the pathway DesKR two-component signal transduction system

Identifier: PWY8J2-15
Pathway class: Signal transduction pathways
